HB30 regulon
Arabidopsis thaliana, AGRIS AtRegNet

Regulator gene: AT5G15210, homeobox protein 30

Targets (12):
- 4CL1 (AT1G51680), 4-coumarate:CoA ligase 1: direct, Taylor-Teeples et al. 2014, PMID 25533953
- BLH3 (AT1G75410), BEL1-like homeodomain 3: direct, Taylor-Teeples et al. 2014, PMID 25533953
- PHB (AT2G34710), Homeobox-leucine zipper family protein / lipid-binding START domain-containing protein: direct, Taylor-Teeples et al. 2014, PMID 25533953
- IRX9 (AT2G37090), Nucleotide-diphospho-sugar transferases superfamily protein: direct, Taylor-Teeples et al. 2014, PMID 25533953
- CYP98A3 (AT2G40890), cytochrome P450, family 98, subfamily A, polypeptide 3: direct, PMID 25533953
- PAL4 (AT3G10340), phenylalanine ammonia-lyase 4: direct, PMID 25533953
- PGSIP1 (AT3G18660), plant glycogenin-like starch initiation protein 1: direct, Taylor-Teeples et al. 2014, PMID 25533953
- IRX1 (AT4G18780), cellulose synthase family protein: direct, Taylor-Teeples et al. 2014, PMID 25533953
- AT4G28370, RING/U-box superfamily protein: direct, Taylor-Teeples et al. 2014, PMID 25533953
- LAC17 (AT5G60020), laccase 17: direct, Taylor-Teeples et al. 2014, PMID 25533953
- NAC101 (AT5G62380), NAC-domain protein 101: direct, Taylor-Teeples et al. 2014, PMID 25533953
- AT5G60720, electron transporter, putative (Protein of unknown function, DUF547): direct, Taylor-Teeples et al. 2014, PMID 25533953
